Regulon: RbsR2 regulon
Species: Streptococcus pyogenes M1 GAS
Database: RegPrecise 3
Biological process: Ribose utilization
Effector: Ribose
Regulator family: LacI
Regulator locus tag: SPy1535
Regulog: RbsR2 - Streptococcaceae
Regulator type: Transcription factor
Regulation mode: repressor
Size: 1 genes in 1 operons
Method: comparative genomics reconstruction; positions are relative to the first gene's start codon

Regulated operons:
- rbsR2. Site: CATAAAAAACGGTTGAACCA at -367 (score 3.7). Genes: rbsR2 (SPy1535): Transcriptional repressor of ribose utilization RbsR2, LacI family.
